Oxidized-cytochromes (cpd27754) in ModelSEED biochemistry

formula C34H32FeN4O4R2S2, charge -1; SMILES *SC(C)C1=C(C)C2=[N+]3C1=Cc1c(C)c(CCC(=O)[O-])c4[n]1[Fe-]31[n]3c(c(C)c(C(C)S*)c3=C2)=CC2=[N+]1C(=C4)C(CCC(=O)[O-])=C2C

Synonyms: a ferricytochrome; an oxidized cytochrome

MetaCyc Oxidized-cytochromes

Formed in:
- Nitrate + Reduced-cytochromes <=> Nitrite + Oxidized-cytochromes (rxn20277, EC 1.9.6.1)
Consumed in:
- H2O + Niacin + Oxidized-cytochromes <=> 2 H+ + 6-Hydroxynicotinate + Reduced-cytochromes (rxn20273, EC 1.17.2.1)
- H2O + Niacin + 2 Oxidized-cytochromes <=> 2 H+ + 6-Hydroxynicotinate + 2 Reduced-cytochromes (rxn45880, EC 1.17.2.1)